CPD-17294 (cpd36973) in ModelSEED biochemistry

formula C16H29OR, charge 0; SMILES *C(=O)CCCCC/C=C\CCCCCCCC

Synonyms: a [glycerolipid]-(7Z)-hexadecenoate; a [glycerolipid]-(7Z)-hexadecenoic acid; a [glycerolipid]-cis-7-hexadecenoic acid

MetaCyc CPD-17294

Formed in:
- O2 + 2 H+ + 2 Reduced-ferredoxins + Palmitoyl-lipid <=> 2 H2O + 2 Oxidized-ferredoxins + CPD-17294 (rxn43587)
Consumed in:
- O2 + 2 H+ + 2 Reduced-ferredoxins + CPD-17294 <=> 2 H2O + 2 Oxidized-ferredoxins + CPD-17293 (rxn46498)